Irs2 (MGI:MGI:109334)
GO-CAM causal activity model. Organism: Mus musculus.

Annotated activities:
- Irs2 acts causally upstream of or within cellular response to insulin stimulus (occurs in adipocyte) [PMID 11375348]
- Irs2 acts causally upstream of or within positive regulation of cell migration [PMID 17662267]
- Irs2 acts causally upstream of or within mammary gland development (results in development of mammary gland epithelium) [PMID 17662267]
- Irs2 acts causally upstream of or within brain development [PMID 12904469]
- Irs2 acts causally upstream of or within insulin receptor signaling pathway [PMID 12488434, PMID 9813005]
- Irs2 acts causally upstream of or within positive regulation of cell population proliferation [PMID 12904469, PMID 17636024]
- Irs2 acts causally upstream of or within positive regulation of mesenchymal cell proliferation (occurs in mammary mesenchyme) [PMID 17662267]
- Irs2 acts causally upstream of or within mammary gland development (results in development of mammary mesenchyme) [PMID 17662267]
- Irs2 has phosphatidylinositol 3-kinase activator activity; part of positive regulation of phosphatidylinositol 3-kinase/protein kinase B signal transduction (occurs in adipocyte) [PMID 11375348]
- Irs2 has phosphatidylinositol 3-kinase binding; occurs in adipocyte [PMID 11375348]
- Irs2 has protein binding [PMID 9813005]
- Irs2 has protein kinase binding [PMID 14733908]
Other statements:
- Irs2 (located in cytosol (part of islets of Langerhans; part of type B pancreatic cell)) [PMID 17636024]
- Irs2 (located in plasma membrane (part of adipocyte)) [PMID 11375348]